Insulin I 131 (USAN)
KEGG drug D04545
Also called: Imusay-131 (TN)

[Efficacy]
* Diagnostic, Radioactive agent, Insulin receptor agonist

[Targets]
* INSR (CD220)

[Pathways of the targets]
* Insulin signaling pathway (hsa04910)

[Classification]
* Target-based classification of drugs > Protein kinases > Receptor tyrosine kinases (RTK) > INSR family > INSR (CD220)

[Cross-references]
* CAS: 37294-43-2
* PubChem: 47206391
